T-box(Phe) regulon
Lactobacillus acidophilus NCFM, RegPrecise 3

Biological process: Amino acid metabolism
Effector: Phe-tRNA
Regulator family: RF00230
Regulog: T-box(Phe) - Lactobacillaceae
Regulator type: RNA regulatory element
Size: 2 genes in 1 operons
Method: comparative genomics reconstruction; positions are relative to the first gene's start codon

Regulated operons:
- pheS-pheT. Element: ATTAATTACTAAGAT... at -246 (score 95.6). Genes: pheS (LBA1519): Phenylalanyl-tRNA synthetase alpha chain (EC 6.1.1.20); pheT (LBA1518): Phenylalanyl-tRNA synthetase beta chain (EC 6.1.1.20).
